GMP biosynthesis in Chlamydia pneumoniae (Chlamydophila pneumoniae)

Class: Purine metabolism

Sub-pathway: GMP from XMP (L-Gln route)
Step 1 of 1: Putative GMP synthase [glutamine-hydrolyzing], gene guaA (CPn_0171), UniProt Q9Z913, EC 6.3.5.2
  XMP + L-glutamine + ATP + H2O = GMP + L-glutamate + AMP + diphosphate + 2 H(+) [RHEA:11680]
